Class: enzyme

Members:
- protein tyrosine phosphatase 4A3: PTP4A3 (protein tyrosine phosphatase 4A3)

Target family: Dual specificity phosphatases